Pathway figure: Anti-inflammatory mechanism of omentin
Paper: Obesity, Inflammation, and Lung Injury (OILI): The Good. Cheryl Wang. Mediators Inflamm. 2014;2014:978463. PMC4037577, F3

Caption: The anti-inflammatory mechanism of omentin. Omentin activates AMPK, which further blocks E-selection and reduces endothelial inflammation. AMPK also activates eNOS, which has vasodilation effect and blocks JNK signaling. JNK activates inflammation through TNFα mediated COX2 effect. Moreover, omentin inhibits NF-κB signaling pathway and thus inhibits inflammation. Under obese state, the production of omentin is lower which is associated with worse proinflammation and possible lung injury.
